Comparative Analysis of VOCs from Winter Melon Pomace Fibers before and after Bleaching Treatment with H2O2
Comparative Analysis of VOCs from Winter Melon Pomace Fibers before and after Bleaching Treatment with H2O2. Laura Maletti, et al. Molecules. 2022 Apr;27(7):2336. PMC9000214, F7

Scheme of the biosynthetic pathway which leads to the formation of ethyl and acetate esters, starting from pyruvic acid [].
